# Guard cells, leaf

Organism: Arabidopsis thaliana
Source: GreenCells
Tissue: leaf

Published markers (4):
- AT5G65590 (Dof-type zinc finger DNA-binding family protein): SCAP1; https://doi.org/10.1016/j.devcel.2021.03.014
- GATA2 (GATA transcription factor 2): GATA2; https://doi.org/10.1016/j.devcel.2021.03.014
- HB-1: HAT5; https://doi.org/10.1016/j.devcel.2021.03.014
- CYP86A2 (cytochrome P450, family 86, subfamily A, polypeptide 2): CYP86A2; https://doi.org/10.1126/sciadv.abg8466
